Multiple and bidirectional connections between actin dynamics and endocytosis
Endocytosis and Signaling: Cell Logistics Shape the Eukaryotic Cell Plan. Sara Sigismund, et al. Physiol Rev. ;92(1):273-366. PMC5614474, Figure 2

Multiple and bidirectional connections between actin dynamics and endocytosis. A: endocytosis and recycling harness actin dynamics. Macropinocytosis, phagocytosis, and most forms of NCE are dependent on actin dynamics. The requirement for actin polymerization in CME in mammalian cells is less well established. However, recent evidence, mainly obtained using advanced live imaging, has shown that actin and actin regulatory proteins are invariably recruited along each of the various steps of CME and that they mediate key events in the transport and motility of endosomal vesicles. The initial curvature (a) of the PM is generated by the assembly of clathrin coats and additional endocytic proteins (not shown), such as F-BAR-containing membrane deforming proteins. As invagination proceeds (b), changes in curvature may be sensed by other BAR-domain-containing proteins that cooperate with the large GTPase dynamin (not shown) and actin polymerization regulatory factors to promote neck formation (c), which precedes vesicle scission (d). Proteins of the endocytic coat (not shown) may directly link the membrane to the actin network. Actin polymerization may generate the force necessary to promote pit invagination into the cell, until dynamin-mediated scission occurs. Alternatively, an actin shell that nucleates along the sides of invaginating membrane tubules may cause membrane reorganization, lipid domain repartition, and line tension, aiding dynamin-dependent scission. Actin is also involved in vesicle motility and trafficking inside the cells (d) and has recently been shown to influence cargo sorting (e). This is the case for β2ARs that generate endosomal, actin-coated, subdomains by recruiting actin regulatory factors through their PDZ-interacting motives. This provides a physical basis for sequence-dependent sorting of internalized membrane proteins from distinct domains within the same endosome, enabling separation and diversification between bulk [here, represented by TFR recycling (f)] and sequence-dependent (β2AR), actin-mediated recycling to the PM (e). Thus actin may be crucial not only for endosomal motility, but also for cargo-mediated regulation of receptor recycling. B: endocytosis and recycling control actin dynamics-based migration. Coordination between membrane traffic, cell substrate adhesion, and actin remodeling is required to generate and spatially confine the forces responsible for the formation of polarized cell protrusions, such as lamellipodia and circular dorsal ruffles (CDR). Two endocytic/signaling networks implicated in polarized migration are shown. In the first one (g–h), in response to stimulation of RTKs, such as HGF stimulation of the MET receptor, CME and RAB5 activation promote the internalization of RAC and its GEF, TIAM1, into early endosomes (g). Activated GTP-bound RAC is subsequently recycled through the ARF6 endosomal pathway (h) to confined PM regions, where actin polymerization supports the formation of CDR, a step that occurs prior to the extension of migratory protrusions. In the second network (n–o), the trafficking of integrins, through CME and raft-dependent NCE, enables sustained and polarized integrin signaling to lamellipodia as well as precise coordination of integrin activity with the changing dynamics of focal adhesions. Integrins, such as α5β1, are continuously internalized (i) and recycled to the PM, through RAB25-endosomes that are compartmentalized at the leading edge of cells for lamellipodial extension. Coordination of integrin adhesion and lipid raft endocytosis and recycling is also crucial to integrate RAC and integrin activation (j). Lipid rafts are endocytosed through caveolin-1 (CAV1)-containing caveolae (j). Lipid rafts are also binding sites for RAC (k). Integrin signaling blocks lipid raft internalization by promoting CAV1 phosphorylation and its retention in focal adhesions at the PM (l). Thus, when integrins are engaged by the ECM, RAC binding sites at the PM become available. On the contrary, cell detachment abrogates integrin activation and extinguishes RAC signaling at the PM, by enabling the relocalization and subsequent caveolae-mediated internalization of CAV1 and lipid rafts. Recycling of CAV1 (m), as well as of RAC (h) and integrins may be coordinated by ARF6. Mature, integrin-containing focal adhesions at the rear of the cells need to be disassembled to enable effective cell locomotion. This process involves dynamin and CME (n). Finally, internalized integrin, bound to ECM ligands such as fibronectin (FN), may be specifically directed to lysosomes for degradation, through a mechanism involving integrin ubiquitination and recognition by the ESCRT machinery (o). Cells expressing a ubiquitination-deficient α5β1-integrin mutant are impaired in cell migration, suggesting that FN-integrin complex turnover is essential for locomotion.

Candidate Homo sapiens genes, from OCR of the figure and alias matching: HGF, TIAM1, ARF6, CAV1, RAB25
